Anaplerotic flux into the Calvin–Benson cycle: hydrogen isotope evidence for in vivo occurrence in C3 metabolism
Anaplerotic flux into the Calvin–Benson cycle: hydrogen isotope evidence for in vivo occurrence in C3 metabolism. Thomas Wieloch, et al. New Phytol. 2022 Apr;234(2):405-411. PMC9305100, F1

Oxidative branch of the chloroplast‐localized pentose phosphate pathway (in orange) carrying anaplerotic carbon flux into the Calvin–Benson cycle (in grey). Blue and green, enzyme reactions that may introduce deuterium fractionation signals at glucose H1 and H2, respectively. Dashed arrows, intermediate reactions not shown. Enzymes, G6PD, glucose‐6‐phosphate dehydrogenase; PGI, phosphoglucose isomerase. Metabolites: 3PGA, 3‐phosphoglycerate; 6PG, 6‐phosphogluconate; 6PGL, 6‐phosphogluconolactone; ATP, adenosine triphosphate; F6P, fructose 6‐phosphate; G6P, glucose 6‐phosphate; NADPH, nicotinamide adenine dinucleotide phosphate; Ru5P, ribulose 5‐phosphate; RuBP, ribulose 1,5‐bisphosphate; TP, triose phosphates (glyceraldehyde 3‐phosphate, dihydroxyacetone phosphate). Modified figure from Wieloch et al. ().

Automatic matches of the figure's words to Homo sapiens gene names (unchecked): ATP8A2, DECR1, PGLS, G6PD, UBL4A, BGN, GPI, PGPEP1
